Chlormezanone Drug Metabolism Action Pathway (PW145265)

Organism: Homo sapiens
Category: Drug Action

Compounds and other labels in the diagram:
Chlormezanone